Targets of (p)ppGpp

Organism: Bacillus subtilis 168
Source: SubtiWiki functional category

Parent categories: Information processing > Targets of second messengers

Genes and their functions:
- dnaG (BSU_25210): DNA replication
   product: DNA primase
   EC: 2.7.7.-
   reaction: synthesis of RNA primers that initiate leading and lagging strand DNA synthesis; required for bacteriophage SPP1 replication [PMID 23268446]
   effectors: the enzymatic activity is inhibited by (p)ppGpp during the stringent response, (p)ppGpp prevents DnaG from binding to replication forks and strongly inhibits primer extension [PMID 34389317, 33504660, 17350574]; dnaG primase activity is stimulated by dnaC [PMID 23563155]
   localization: Cytoplasm (Homogeneous) [PMID 16479537]
   essential: yes
- era (BSU_25290): ribosome assembly
   product: GTP-binding protein
   reaction: Binds and hydrolyzes GTP and readily exchanges GDP for GTP
   effectors: binds ppGpp [PMID 26951678], ppGpp may inhibit activity [PMID 26951678]
   localization: cytoplasm, throughout the cell [PMID 36406443]
   essential: yes
- ffh (BSU_15980): presecretory protein translocation
   product: signal recognition particle (SRP) component
   effectors: (p)ppGpp binds to ffh thus preventing membrane targeting of proteins [PMID 35217658]
   localization: cytoplasm (according to UniProt)
   essential: yes
- gdpP (BSU_40510): control of sporulation initiation, cell wall homeostasis
   product: c-di-AMP phosphodiesterase
   reaction: cyclic dinucleotide phosphodiesterase, hydrolysis of cyclic di-AMP [PMID 19901023]; 3',3'-c-di-AMP + H2O => 5'-O-phosphonoadenylyl-(3'→5')-adenosine + H+ (according to UniProt)
   effectors: ppGpp inhibits cyclic dinucleotide phosphodiesterase activity [PMID 19901023]; Heme binding suppresses phosphodiesterase activity [PMID 21257773]
   localization: cell membrane (according to UniProt)
- gmk (BSU_15680): GTP biosynthesis
   product: guanylate kinase (GMP:dATP, dGMP:ATP)
   EC: 2.7.4.8
   reaction: ATP + GMP => ADP + GDP (according to UniProt)
   effectors: inhibition of enzymatic activity by (p)ppGpp during the stringent response[PMID 22981860]
   modification: phosphorylated on Arg-134 and/or Arg-149[PMID 22517742]
   localization: cytoplasm (according to Swiss-Prot)
   essential: yes
- guaB (BSU_00090): biosynthesis of GMP
   product: IMP dehydrogenase
   EC: 1.1.1.205
   reaction: Inosine 5'-phosphate + NAD+ + H2O => xanthosine 5'-phosphate + NADH (according to UniProt)
   effectors: inhibition of enzymatic activity by (p)ppGpp during the stringent response [PMID 22981860, 6111556]; binding of Ap4A to the CBS domains results in octamer formation and inhibition of guaB [PMID 35953658]
   modification: phosphorylated (STY) [PMID 17726680]; Cys308 is S-cysteinylated after diamide stress [PMID 17611193], [PMID 17726680]; Cys308 is S-bacillithiolated by NaOCl stress in B. subtilis and other Bacillus species [PMID 22938038]
- hprT (BSU_00680): purine salvage and interconversion, control of ftsH expression
   product: hypoxanthine phosphoribosyltransferase
   EC: 2.4.2.8
   reaction: diphosphate + IMP => 5-phospho-α-D-ribose 1-diphosphate + hypoxanthine (according to UniProt); diphosphate + GMP => 5-phospho-α-D-ribose 1-diphosphate + guanine (according to UniProt)
   effectors: inhibition of enzymatic activity by (p)ppGpp during the ´stringent response´, (p)ppGpp binds to the acive site of the enzyme and prevents the conversion of the apo-tetramer to the active dimer [PMID 31552824, 22981860]
   kinetics: KM (PRPP): 166 µM [PMID 31552824]; KI (pppGpp): 1.7 µM [PMID 31552824]
   localization: cytoplasm (according to UniProt)
- infB (BSU_16630): translation
   product: initiation factor IF-2
   reaction: ribosome-dependent GTPase interacting with 30 ribosome subunits, ensures correct binding of initiator tRNAs [PMID 15755955, 26259514]; Putative cellular metabolic sensor and regulator that oscillates between an active GTP-bound form under conditions allowing active protein syntheses and an inactive ppGpp-bound form when depleting of nutrients [PMID 16968770]
   effectors: GTP and ppGpp [PMID 16968770]
   localization: cytoplasm (according to UniProt)
   essential: yes
- nahA (BSU_34780): initiation of RNA degradation
   product: RNA pyrophosphohydrolase
   reaction: converts primary transcripts to 5’-monophospate RNA [PMID 31740579]; prefers G-initiating  RNAs  and required at least one unpaired nucleotide at the 5’-end  of  its  substrates, with  the  5’-terminal nucleotide determining whether primarily ortho- or pyrophosphate is released [PMID 31740579]
   cofactors: Mn2+ [PMID 31740579]
- obg (BSU_27920): ribosome assembly, may be required to stimulate activity
   product: GTP-binding protein
   EC: 3.6.5.-
   reaction: binds and hydrolyzes GTP and readily exchanges GDP for GTP [PMID 39241998]; binds to the premature 50S ribosomal subunit and facilitates recruitment of rproteins and rRNA processing to form the mature 50S subunit [PMID 39241998]; binds GDP [PMID 39241998]; binds ppGpp [PMID 39241998]; binds GTP + Mg(2+) [PMID 39241998]
   localization: cytoplasm, throughout the cell [PMID 36406443]
- pgpH (BSU_25330): control of c-di-AMP homeostasis
   product: c-di-AMP specific phosphodiesterase
   reaction: hydrolysis of c-di-AMP to 5'-pApA [PMID 25583510]; 3',3'-c-di-AMP + H2O => 5'-O-phosphonoadenylyl-(3'→5')-adenosine + H+ (according to UniProt)
   cofactors: Mn2+ [PMID 25583510]
   effectors: ppGpp acts as allosteric inhibitor of phosphodiesterase activity (in Listeria monocytogenes) [PMID 25583510]
   localization: cell membrane [PMID 25583510]
- purR (BSU_00470): regulation of purine biosynthesis
   product: transcription repressor of the pur operon
   effectors: PRPP acts as inducer, binding results in release of PurR from the operator [PMID 10919400]; (p)ppGpp acts as an anti-inducer, prevents binding of the inducer PRPP [PMID 34967415]
   kinetics: KD for ppGpp: 4.4 µM [PMID 34967415]
- rbgA (BSU_16050): Ribosome assembly
   product: GTPase
   reaction: proper positioning of L6 in the large subunit of the ribosome prior to incorporation of L16 [PMID 25330043]; unlocks the conformation adopted by 23S rRNA helices H97 and H42, which is imposed by the entry of uL6 [PMID 35141754]; binds and hydrolyzes GTP and readily exchanges GDP for GTP; stabilizes rRNA helices in the A and P functional sites [PMID 31665744]
   effectors: GTPase activity requires binding of L16 to the 50S subunit of the ribosome [PMID 24335279]; binds ppGpp [PMID 26951678], ppGpp inhibits activity [PMID 30366986, 26951678]
   localization: cytoplasm (according to Swiss-Prot)
   essential: yes
- rel (BSU_27600): synthesis and degradation of (p)ppGpp, triggering the stringent response regulon
   product: GTP pyrophosphokinase
   EC: 2.7.6.5
   reaction: ATP + GTP => AMP + pppGpp (according to UniProt)
   effectors: (p)ppGpp synthesis is activated by uncharged tRNAs in a ribosome-dependent manner [PMID 33330919]; synthetase activity of RelA is activated by pppGpp binding to an allosteric site in the NTD region [PMID 33330919]; hydrolase activity of ReAl is inhibited by (p)ppGpp [PMID 34416138]; the interaction with comGA inhibits the hydrolysis of ppGpp [PMID 25899641]; heat stress triggers (p)ppGpp synthesis [PMID 32176689]; the presence of immature tRNAs due to depletion of RNase P or RNase Z triggers (p)ppGpp synthesis by rel [PMID 31003868]; interaction with apo-darB (under conditions of potassium starvation) triggers (p)ppGpp synthesis and inhibits (p)ppGpp hydrolysis [PMID 33619274]
- sasB (BSU_11600): ppGpp synthesis independent from stringent response
   product: (p)ppGpp synthetase
   reaction: ATP + GTP => AMP + guanosine 3'-diphosphate 5'-triphosphate (according to UniProt)
   effectors: allosterically activated by pppGpp [PMID 26460002], this is inhibited by the sasA product pGpp [PMID 35594298]
- xpt (BSU_22070): purine salvage and interconversion
   product: xanthine phosphoribosyltransferase
   EC: 2.4.2.22
   reaction: 5-phospho-α-D-ribose 1-diphosphate + xanthine => diphosphate + XMP (according to UniProt)
   effectors: strongly inhibited by pGpp and ppGpp [PMID 32446804]; weakly inhibited by pppGpp [PMID 32446804]
   localization: cytoplasm (according to Swiss-Prot)
- ynbA (BSU_17430): rescuing of translationally arrested ribosomes
   product: GTP-binding protein, ribosome-splitting factor
   reaction: binds and hydrolyzes GTP and readily exchanges GDP for GTP; rescuing of translationally arrested ribosomes [PMID 26458047]
   effectors: binds ppGpp [PMID 26951678], ppGpp may inhibit activity [PMID 26951678]
